Relations of Homo sapiens ASL in HumanCyc, through Pathway Commons
Pathway Commons derived these pairs by rule from the database's reactions. Any PMIDs belong to those reactions, and may not test the pair.

ASL catalyses a step that precedes the step catalysed by AZIN2 [PMID 2263616, 6784763, 9256435, 14738999]; FH [PMID 409634, 3463959, 6784763, 11747432, 12408190]; GATM [PMID 3463959, 3800397, 6784763, 8547310, 11747432, 12408190]; IL4I1 [PMID 6784763]; RARS1 [PMID 2263616, 6784763, 9256435, 16055448]; RARS2 [PMID 6784763]; SLC3A2 [PMID 2263616, 3463959, 6784763, 9256435, 9878049, 10080182 and 8 more]; SLC7A6 [PMID 2263616, 3463959, 6784763, 9256435, 9878049, 10903140 and 6 more].